Coenzyme A biosynthesis in Clostridium botulinum (strain 657 / Type Ba4)

Class: Cofactor biosynthesis

Sub-pathway: CoA from (R)-pantothenate
Step 1 of 5: Type III pantothenate kinase, gene coaX (CLJ_B3846), UniProt C3KVU3, EC 2.7.1.33
  (R)-pantothenate + ATP = (R)-4'-phosphopantothenate + ADP + H(+) [RHEA:16373]
  Cofactors: NH4(+), K(+)
  Location: Cytoplasm
  Evidence for the pathway: by sequence model
Step 4 of 5: Phosphopantetheine adenylyltransferase, gene coaD (CLJ_B2723), UniProt C3L0J4, EC 2.7.7.3
  (R)-4'-phosphopantetheine + ATP + H(+) = 3'-dephospho-CoA + diphosphate [RHEA:19801]
  Cofactors: Mg(2+)
  Location: Cytoplasm
  Evidence for the pathway: by sequence model
